Drosophila Ube3a regulates monoamine synthesis by increasing GTP cyclohydrolase I activity via a non-ubiquitin ligase mechanism
Drosophila Ube3a regulates monoamine synthesis by increasing GTP cyclohydrolase I activity via a non-ubiquitin ligase mechanism. Faiza Ferdousy, et al. Neurobiol Dis. ;41(3):669-677. PMC3040417, F5

The rate-limiting step in monoamine synthesis is the production of a key cofactor, tetrahydrobiopterin (THB), which is regulated by the enzyme GTP cyclohydrolase I (Punch) that makes dihydroneopterin triphosphate from guanosine triphosphate (1). L-Dopa is then produced from tyrosine by the enzyme tyrosine hydroxylase (pale) in the presence of the THB co-factor (2). Finally, dopa decarboxylase produces dopamine from L-dopa (3).

Automatic matches of the figure's words to Drosophila melanogaster gene names (unchecked): thb, Pale, Ddc
